TRNA-queuosine biosynthesis in Streptococcus pneumoniae (strain ATCC BAA-255 / R6)

Class: tRNA modification

Member: S-adenosylmethionine:tRNA ribosyltransferase-isomerase, gene queA (spr1273), UniProt Q8DPA0, EC 2.4.99.17
  7-aminomethyl-7-carbaguanosine(34) in tRNA + S-adenosyl-L-methionine = epoxyqueuosine(34) in tRNA + adenine + L-methionine + 2 H(+) [RHEA:32155]
  Location: Cytoplasm
  Evidence for the pathway: by sequence model
Member: Putative NADPH-dependent 7-cyano-7-deazaguanine reductase, gene queF (spr1603), UniProt Q8DNP8, EC 1.7.1.13
  7-aminomethyl-7-carbaguanine + 2 NADP(+) = 7-cyano-7-carbaguanine + 2 NADPH + 3 H(+) [RHEA:13409]
  Location: Cytoplasm
  Function: Catalyzes the NADPH-dependent reduction of 7-cyano-7-deazaguanine (preQ0) to 7-aminomethyl-7-deazaguanine (preQ1).
  Evidence for the pathway: by sequence model
Member: Queuine tRNA-ribosyltransferase, gene tgt (spr1869), UniProt P66908, EC 2.4.2.29
  7-aminomethyl-7-carbaguanine + guanosine(34) in tRNA = 7-aminomethyl-7-carbaguanosine(34) in tRNA + guanine [RHEA:24104]
  Cofactors: Zn(2+)
  Evidence for the pathway: by sequence model
